Alkaline phosphatase, placental-like (gene ALPPL2, UniProt P10696, HMDBP00099, locus 2q37); also called ALP-1, Alkaline phosphatase Nagao isozyme, GCAP, Germ cell alkaline phosphatase, PLAP-like, Placental alkaline phosphatase-like

Organism: Homo sapiens
EC: 3.1.3.1
Location: Cell membrane; Lipid-anchor; GPI-anchor
General function: Involved in catalytic activity
Domains: Alk_phosphatase (PF00245)

Reactions:
A phosphate monoester + Water = an alcohol + Phosphate (experimental data)
reaction R03024 (experimental data)
reaction R04620 (experimental data)

Pathways:
Folate biosynthesis (map00790)

Associated metabolites:
Magnesium; Phosphate; Dihydroneopterin triphosphate; 4-Nitrophenol; Dihydroxyacetone phosphate; Dihydroxyacetone; Water; 7,8-Dihydroneopterin; Propyl alcohol; 1-Butanol; Isobutanol; 1-Pentanol; 1-Hexanol; Isopropyl alcohol; Levamisole (PMID 10951365, 11304750, 11403767, 11850443, 12615144, 18719742); Amifostine (PMID 10348255, 10523712, 10553165, 10628381, 10995012); 4-Nitrophenyl phosphate

Gene Ontology:
Biological process: phosphorylation
Cellular component: anchored to membrane; plasma membrane; membrane
Function: phosphatase activity; phosphoric ester hydrolase activity; hydrolase activity; catalytic activity; hydrolase activity, acting on ester bonds
Molecular function: alkaline phosphatase activity; metal ion binding
Process: metabolic process

References:
PMID 14702039, PMID 15815621, PMID 15489334, PMID 3443302, PMID 2834730, PMID 2745460, PMID 2297757, PMID 2162249, PMID 3387245